Khdc3-Nlrp5-Ooep-Tle6 complex
Mus musculus, CORUM

Synonyms: Floped-Mater-Tle6-Filia complex
Functions: oocyte growth; zygote asymmetric cell division
Cell line: Oocytes
Purification: coimmunoprecipitation
Reference: PMID 18804437

Subunits (4):
- Tle6 (transducin-like enhancer of split 6): Transducin-like enhancer protein 6
- Ooep (oocyte expressed protein): Oocyte-expressed protein homolog
- Khdc3 (KH domain containing 3, subcortical maternal complex member): KH domain-containing protein 3
- Nlrp5 (NLR family, pyrin domain containing 5): NACHT, LRR and PYD domains-containing protein 5
